A KEGG ortholog group

## Reactions catalysed
  Nicotinamide D-ribonucleotide + Diphosphate <=> Nicotinamide + 5-Phospho-alpha-D-ribose 1-diphosphate (R01271)

## Pathways
  Nicotinate and nicotinamide metabolism (map00760)
  Metabolic pathways (map01100)
  NOD-like receptor signaling pathway (map04621)

## Functional classification
  KEGG Orthology (KO) > Brite Hierarchies > Protein families: signaling and cellular processes > Cytokines and neuropeptides
  Enzymes > 2. Transferases > 2.4  Glycosyltransferases > 2.4.2  Pentosyltransferases > 2.4.2.12  this ortholog
  Cytokines and neuropeptides > Neuropeptides > Unclassified

The ortholog described above: nicotinamide phosphoribosyltransferase
KEGG ortholog K03462
Symbol: NAMPT
EC: 2.4.2.12

## Genes in model organisms
  Homo sapiens (human): NAMPT
  Mus musculus (house mouse): Nampt
  Rattus norvegicus (rat): Nampt
  Danio rerio (zebrafish): nampt1, nampt2
  Synechocystis sp. PCC 6803: slr0788

## Cross-references
  GO: 0047280

## References
  Samal B et al. Cloning and characterization of the cDNA encoding a novel human pre-B-cell colony-enhancing factor. Mol Cell Biol 14:1431-7 (1994) PMID:8289818
